PRKACB (Homo sapiens): relations recorded in PhosphoSitePlus

PRKACB controls phosphorylation of AQP2 [PMID 9227644, 11042132, 11067864, 11076974, 12194985, 14519593 and 17 more]; NGFR [PMID 12682012, 26119933]; SRSF2 [PMID 24037441].